Coping with stress

Organism: Bacillus subtilis 168
Source: SubtiWiki functional category

Parent categories: Lifestyles

Sub-categories: Resistance against other toxic compounds (nitric oxide, phenolic acids, flavonoids, oxalate); Resistance against toxic metals; Resistance against toxic metals/ based on similarity; Resistance against toxins/ antibiotics; Resistance against toxins/ antibiotics/ based on similarity; Biosynthesis of antibacterial compounds; Biosynthesis of antibacterial compounds/ based on similarity; Toxins, antitoxins and immunity against toxins; Toxins, antitoxins and immunity against toxins/ based on similarity; Cell envelope stress proteins (controlled by SigM, V, W, X, Y); Acid stress proteins (controlled by YvrI-YvrHa); Heat shock proteins; Cold stress proteins; Coping with hyper-osmotic stress; Coping with hypo-osmotic stress; Resistance against oxidative and electrophile stress; Resistance against oxidative and electrophile stress/ based on similarity; General stress proteins (controlled by SigB)
